A compound

[Properties]
  Formula: C10H16N6S
  Exact mass: 252.1157
  Mol weight: 252.34

This compound is Cimetidine.
KEGG compound C06952

[Comment]
  Same as: D00295

[Cross-references]
  CAS: 51481-61-9
  PubChem: 9167
